Pathway figure: Canonical and non-canonical NFKB signaling pathways
Paper: Non-canonical NF-κB signaling pathway. Shao-Cong Sun. Cell Res. 2011 Jan;21(1):71-85. PMC3193406, F1
Text mining of the figure suggests these Homo sapiens genes: CD40, LTBR, BCR, RELB, RELA

Caption: Canonical and non-canonical NF-κB signaling pathways. Canonical pathway is triggered by numerous signals, including those mediated by innate and adaptive immune receptors. It involves activation of IKK complex by Tak1, IKK-mediated IκBα phosphorylation, and subsequent degradation, resulting in rapid and transient nuclear translocation of the prototypical NF-κB heterodimer RelA/p50. Non-canonical NF-κB pathway relies on phosphorylation-induced p100 processing, which is triggered by signaling from a subset of TNFR members. This pathway is dependent on NIK and IKKα, but not on the trimeric IKK complex, and mediates the persistent activation of RelB/p52 complex.
